sporulation-control protein
KEGG ortholog K06377
Symbol: spo0M

Functional classification
- KEGG Orthology (KO) > Not Included in Pathway or Brite > Unclassified: signaling and cellular processes > Cell growth

Genes in model organisms
- Bacillus subtilis subsp. subtilis 168: spo0M

References
- Han WD et al. A novel sporulation-control gene (spo0M) of Bacillus subtilis with a sigmaH-regulated promoter. Gene 217:31-40 (1998) PMID:9795118
